Relations of Homo sapiens LRTM1 in Comparative Toxicogenomics Database, through Pathway Commons
Gene-to-gene relations here were derived automatically, often by joining two papers through a shared chemical. They need not mean that one gene acts on the other.

LRTM1 is affected by CGP 52608 [PMID 28238834]; Resveratrol [PMID 23557933]; benzo[a]pyrene [PMID 22316170]; valproic acid [PMID 25979313].
LRTM1 is in a complex with RORA.